UDP-alpha-D-glucuronate(out) + UDP(in) = UDP-alpha-D-glucuronate(in) + UDP(out)
Rhea reaction RHEA:74839

Left side:
- UDP-alpha-D-glucuronate [UDP-α-D-glucuronate(3−)] (outside): CHEBI:58052; formula C15H19N2O18P2, charge -3; SMILES O=C([O-])[C@H]1O[C@H](OP(=O)([O-])OP(=O)([O-])OC[C@H]2O[C@@H](n3ccc(=O)[nH]c3=O)[C@H](O)[C@@H]2O)[C@H](O)[C@@H](O)[C@@H]1O
- UDP [UDP(3−)] (inside): CHEBI:58223; formula C9H11N2O12P2, charge -3; SMILES O=c1ccn([C@@H]2O[C@H](COP(=O)([O-])OP(=O)([O-])[O-])[C@@H](O)[C@H]2O)c(=O)[nH]1
Right side:
- UDP-alpha-D-glucuronate [UDP-α-D-glucuronate(3−)] (inside): CHEBI:58052; formula C15H19N2O18P2, charge -3; SMILES O=C([O-])[C@H]1O[C@H](OP(=O)([O-])OP(=O)([O-])OC[C@H]2O[C@@H](n3ccc(=O)[nH]c3=O)[C@H](O)[C@@H]2O)[C@H](O)[C@@H](O)[C@@H]1O
- UDP [UDP(3−)] (outside): CHEBI:58223; formula C9H11N2O12P2, charge -3; SMILES O=c1ccn([C@@H]2O[C@H](COP(=O)([O-])OP(=O)([O-])[O-])[C@@H](O)[C@H]2O)c(=O)[nH]1
Reaction SMILES (left to right): O=C1C=CN([C@@H]2O[C@H](COP(=O)([O-])OP(=O)([O-])O[C@H]3O[C@H](C(=O)[O-])[C@@H](O)[C@H](O)[C@H]3O)[C@@H](O)[C@H]2O)C(=O)N1.O=C1C=CN([C@@H]2O[C@H](COP(=O)([O-])OP(=O)([O-])[O-])[C@@H](O)[C@H]2O)C(=O)N1>>O=C1C=CN([C@@H]2O[C@H](COP(=O)([O-])OP(=O)([O-])O[C@H]3O[C@H](C(=O)[O-])[C@@H](O)[C@H](O)[C@H]3O)[C@@H](O)[C@H]2O)C(=O)N1.O=C1C=CN([C@@H]2O[C@H](COP(=O)([O-])OP(=O)([O-])[O-])[C@@H](O)[C@H]2O)C(=O)N1
Status: approved, transport across a membrane, chemically balanced.

Literature: PMID:17599910
